MNXR194470: reaction in the MetaNetX namespace

Reaction: 2 NADH + jolkinol C + 2 H(+) = 4,5,8-trihydroxycasbene + 2 NAD(+)
Mass and charge balanced.

The same reaction in each source database:
- Rhea 65600: 4,5,8-trihydroxycasbene + 2 NAD(+) = jolkinol C + 2 NADH + 2 H(+)
